Organism: Homo sapiens
EC: 3.4.11.9
Location: Cell membrane; Lipid-anchor; GPI-anchor
General function: Involved in hydrolase activity
Specific function: A metalloprotease that may play a role in the inflammatory process and other reactions produced in response to injury or infection. May also play a role in the metabolism of the vasodilator bradykinin
Domains: Peptidase_M24 (PF00557), Creatinase_N (PF01321)

Associated metabolites
Manganese; Cobalt; Prolyl; Tripeptide

Gene Ontology
Function: metalloexopeptidase activity; metallopeptidase activity; peptidase activity, acting on l-amino acid peptides; peptidase activity; catalytic activity; hydrolase activity
Process: proteolysis; metabolic process; protein metabolic process; cellular process; macromolecule metabolic process

References
PMID 15489334, PMID 15772651, PMID 9375790

Protein: Xaa-Pro aminopeptidase 2 (gene XPNPEP2, UniProt O43895, HMDBP08857); also called Aminoacylproline aminopeptidase, Membrane-bound APP, Membrane-bound AmP, Membrane-bound aminopeptidase P, X-Pro aminopeptidase 2, mAmP